kdm7ab (ZFIN:ZDB-GENE-050309-32)
Organism: Danio rerio
Type: Gene Ontology causal activity model

Annotated activities:
- kdm7ab has histone H3K27me2/H3K27me3 demethylase activity [direct assay: PMID 20194436]
- kdm7ab has histone H3K9 demethylase activity [direct assay: PMID 20194436]
- kdm7ab acts causally upstream of or within midbrain development [genetic interaction: PMID 20194436]